PSME2: pathway-derived functional interactions
Reactome functional interaction network. Organism: Homo sapiens.

PSME2 is functionally linked, without direction, to [same complex, shared input] PSMA1, PSMA2, PSMA3, PSMA4, PSMA5, PSMA6, PSMA7, PSMB1, PSMB10, PSMB2, PSMB3, PSMB4, PSMB5, PSMB6, PSMB7, PSMB8, PSMB9, PSME1.